Lipopolysaccharide biosynthesis in Coxiella burnetii (strain Dugway 5J108-111)

Class: Bacterial outer membrane biogenesis

Member: 2-dehydro-3-deoxyphosphooctonate aldolase, gene kdsA (CBUD_0326), UniProt A9KDH6, EC 2.5.1.55
  D-arabinose 5-phosphate + phosphoenolpyruvate + H2O = 3-deoxy-alpha-D-manno-2-octulosonate-8-phosphate + phosphate [RHEA:14053]
  Location: Cytoplasm
  Evidence for the pathway: by sequence model
Member: 3-deoxy-manno-octulosonate cytidylyltransferase, gene kdsB (CBUD_1596), UniProt A9KEB5, EC 2.7.7.38
  3-deoxy-alpha-D-manno-oct-2-ulosonate + CTP = CMP-3-deoxy-beta-D-manno-octulosonate + diphosphate [RHEA:23448]
  Location: Cytoplasm
  Evidence for the pathway: by sequence model
